Regulated entity: IL22RA1
Type: protein
Organism: Homo sapiens
Identifier: Q8N6P7
Protein name: Interleukin-22 receptor subunit alpha-1

Curated causal relations that act on it:
1. IL20 (Interleukin-20) up-regulates IL22RA1 by binding.
  Evidence (PMID 11163236; Homo sapiens): An IL-20 receptor was identified as a heterodimer of two orphan class II cytokine receptor subunits. Both receptor subunits are expressed in skin and are dramatically upregulated in psoriatic skin. Taken together, these results demonstrate a role in epidermal function and psoriasis for IL-20, a novel cytokine identified solely by bioinformatics analysis.
2. IL22 (Interleukin-22) up-regulates IL22RA1 by binding.
  Evidence (PMID 12941475; Homo sapiens, T-lymphocyte, monocyte): In addition, il-22 mediates inflammation and binds class ii cytokine receptor heterodimers il-22 ra1/crf2-4.
3. FBXW12 (F-box/WD repeat-containing protein 12) destabilizes IL22RA1 by binding.
  Evidence (PMID 26171402; in vitro): FBXW12 causes depletion of endogenous and plasmid-derived IL-22R in lung epithelia, binds the E3 ligase constituent Skp-1, and facilitates ubiquitination of IL-22R in vitro.
4. Cullin 1-RBX1-Skp1 (complex: RBX1, SKP1, CUL1) destabilizes IL22RA1 by polyubiquitination.
  Evidence (PMID 26171402; in vitro): FBXW12 causes depletion of endogenous and plasmid-derived IL-22R in lung epithelia, binds the E3 ligase constituent Skp-1, and facilitates ubiquitination of IL-22R in vitro.